Phenylalanine metabolism in Kluyveromyces lactis NRRL Y-1140
Subsystem of OptFlux repository model iOD907, a genome-scale metabolic model of Kluyveromyces lactis NRRL Y-1140. It holds 2 reactions and 2 genes.

1. R02537 C4 (Phenylacetaldehyde+NADP++H2O<=>Phenylaceticacid+NADPH+H+), EC 1.2.1.5
   C00001 H2O + C00601 Phenylacetaldehyde + C00006 NADP+ ⇌ C00005 NADPH + C00080 H+ + C07086_Phenylacetic acid_C8H8O2  (mitochondrial)
   Genes: ALD4_KLULA_KLLA0F00440g or ALD5_KLULA_KLLA0C07777g
   KEGG R02537

2. R02537 C3 (Phenylacetaldehyde+NADP++H2O<=>Phenylaceticacid+NADPH+H+), EC 1.2.1.5
   C00001 H2O + C00601 Phenylacetaldehyde + C00006 NADP+ ⇌ C00005 NADPH + C00080 H+ + C07086_Phenylacetic acid_C8H8O2  (cytoplasmic)
   Genes: ALD4_KLULA_KLLA0F00440g or ALD5_KLULA_KLLA0C07777g
   KEGG R02537